EC 2.1.1.286: 25S rRNA (adenine2142-N1)-methyltransferase (BRENDA)
Reaction: S-adenosyl-L-methionine + adenine2142 in 25S rRNA = S-adenosyl-L-homocysteine + N1-methyladenine2142 in 25S rRNA
Class: Transferases > Transferring one-carbon groups > Methyltransferases
Synonyms: 25S rRNA m1A2142 methyltransferase, BMT2

Protein in Saccharomyces cerevisiae: studied in [Sharma 2013]
Natural substrates and products in Saccharomyces cerevisiae: S-adenosyl-L-methionine + adenine2142 in 25S rRNA -> S-adenosyl-L-homocysteine + N1-methyladenine2142 in 25S rRNA (this methylation is important for resistance towards hydrogen peroxide and the antibiotic anisomycin) [Sharma 2013]
Substrates and products in Saccharomyces cerevisiae: S-adenosyl-L-methionine + adenine2142 in 25S rRNA -> S-adenosyl-L-homocysteine + N1-methyladenine2142 in 25S rRNA [Sharma 2013]
Function in Saccharomyces cerevisiae: physiological function (this methylation is important for resistance towards hydrogen peroxide and the antibiotic anisomycin) [Sharma 2013]
Localisation in Saccharomyces cerevisiae: nucleolus [Sharma 2013]
Cloning in Saccharomyces cerevisiae: the gene is identified by screening of all deletion mutants of putative RNA methyltransferase and is confirmed by gene complementation and phenotypic characterization [Sharma 2013]
Names used in Saccharomyces cerevisiae: 25S rRNA m1A2142 methyltransferase [Sharma 2013]; BMT2 [Sharma 2013]

References:
[Sharma 2013] Sharma, S.; Watzinger, P.; Kotter, P.; Entian, K.D. Identification of a novel methyltransferase, Bmt2, responsible for the N-1-methyl-adenosine base modification of 25S rRNA in Saccharomyces cerevisiae (2013), Nucleic Acids Res., 41, 5428-5443.